A schematic representation of medium-chain alkene production from ferulate (a) and glucose (b) by A
Synthetic metabolic pathway for the production of 1-alkenes from lignin-derived molecules. Jin Luo, et al. Microb Cell Fact. 2019;18:48. PMC6410514, F1

A schematic representation of medium-chain alkene production from ferulate (a) and glucose (b) by A. baylyi ADP1. In A. baylyi ADP1, genes hcaC and vanA,B encode for coenzyme A ligase and vanillate demethylation machinery respectively, responsible for conversion of ferulate to protocatechuate. Protocatechuate is further converted to the central metabolite, acetyl-CoA (coenzyme A), via β-ketoadipate pathway. Acetyl-CoA is also the precursor of fatty acid synthesis. Genes ‘tesA and undA, encoding for thioesterase and decarboxylase, respectively, are heterologously expressed in A. baylyi ADP1 for 1-undecene production. 1-Undecene is a semivolatile hydrocarbon, which can be directly collected from the culture headspace

Text mining of the figure suggests these Homo sapiens genes: AKR1C4, NDUFAB1
